KRT10 (Homo sapiens): relations recorded in Comparative Toxicogenomics Database
Gene-to-gene relations here were derived automatically, often by joining two papers through a shared chemical. They need not mean that one gene acts on the other.

KRT10 has its expression controlled by BMP6; JAG1 [PMID 18633435]; METTL3 [PMID 35363433]; OSM.
KRT10 has its state changed by ABCB1 [PMID 23896426, 25728017]; ABCG2 [PMID 23896426, 37660740]; ALAD [PMID 16341691, 19515364, 20510440, 23896426, 30025905, 30081045]; ALDH2 [PMID 23896426, 28212632]; AQP7 [PMID 11972053, 32406909]; AQP9 [PMID 11972053, 19341753, 32406909]; AS3MT [PMID 28537708, 32406909]; ATOX1 [PMID 23896426, 32278528]; ATP7A [PMID 11350187, 14985339, 15467011, 15923132, 21336677, 23345593 and 5 more]; ATP7B [PMID 16549536, 23896426, 24368744, 24522273, 32278528]; BACH1 [PMID 23896426, 36096218]; CA1 [PMID 23720494, 23896426]; CLDN3 [PMID 23053666, 23896426]; CLDN4 [PMID 23053666, 23896426]; CTSL [PMID 23968587, 32406909]; EGF [PMID 1502195, 23896426]; ESR1 [PMID 23896426, 31689473]; FLOT1 [PMID 22669515, 25895662]; FLOT2 [PMID 22669515, 25895662]; GCLC [PMID 23896426]; GCLM [PMID 23896426, 25728017]; GSTO1 [PMID 16930657, 32406909]; GSTT1 [PMID 23896426, 25728017]; HECTD4 [PMID 23896426, 28212632]; HSPA1B [PMID 16513158, 23896426].
KRT10 has its state changed by IFNA1 [PMID 16005709, 23896426]; IFNA13 [PMID 16005709, 23896426]; IFNG [PMID 19306086, 23896426]; IL1A [PMID 1502195, 9278552, 23896426]; IL1B [PMID 1502195, 23896426]; IL6 [PMID 16513158, 20471814, 21333594, 23896426]; LEP [PMID 10965932, 23896426]; MCOLN1 [PMID 20864526, 23896426]; MIR182 [PMID 22045813, 23896426]; MIR183 [PMID 22045813, 23896426]; MIR96 [PMID 22045813, 23896426]; MT1A [PMID 22995156, 23896426]; MT2A [PMID 20303360, 21328412, 22005883, 23896426]; MTHFR [PMID 23896426, 24583748]; MYL2 [PMID 23896426, 28212632]; NBDY [PMID 23720494, 23896426]; NGB [PMID 19154338, 23896426]; OGA; PNP [PMID 12928150, 19248796, 32406909]; PPCDC [PMID 23720494, 23896426]; PSEN1 [PMID 21239495, 23896426]; SCO1 [PMID 21563821, 23896426]; SCO2 [PMID 21563821, 23345593, 23896426]; SELENBP1 [PMID 23720494, 23896426]; SLC11A2 [PMID 12388109, 19306086, 22562489, 23896426, 25483413, 28904291].
KRT10 has its state changed by SLC30A1 [PMID 18615482, 23896426]; SLC30A2 [PMID 17065149, 17126599, 17349999, 19494234, 19496757, 23896426]; SLC30A3 [PMID 17349999, 23896426]; SLC30A5 [PMID 17234632, 23896426]; SLC30A8 [PMID 16984975, 23896426]; SLC31A1 [PMID 23896426, 25594011, 32278528]; SLC31A2 [PMID 23896426, 24522273]; SLC39A1 [PMID 11301334, 12888280, 14525987, 15322118, 17126599, 23896426 and 1 more]; SLC39A14 [PMID 23896426, 28904291]; SLC39A4 [PMID 12801924, 14709598, 15322118, 17126599, 17202136, 23896426]; SLC39A6 [PMID 12839489, 17126599, 18272141, 23896426]; SLC39A8 [PMID 18390834, 22345571, 23896426, 26102734, 34822840]; SLC47A1 [PMID 23896426, 27871888]; SLC47A2 [PMID 23896426, 27871888]; SLC4A7 [PMID 17687451, 23896426]; SLC8A1 [PMID 10329968, 23896426]; SLCO1B1 [PMID 16479312, 32406909]; SMIM1 [PMID 23720494, 23896426]; STIM1 [PMID 23896426, 24953315]; TNF [PMID 7532385, 16513158, 19306086, 22345571, 23896426]; TRPC1 [PMID 23896426, 24953315]; TRPM7 [PMID 23896426, 30770447, 32080757]; TRPV5 [PMID 23896426, 23968883]; TRPV6 [PMID 21146870, 23896426, 23968883]; VDR [PMID 19515364, 20692022, 23433214, 23896426].
KRT10 is affected by 17beta-estradiol [PMID 19484750, 23019147, 28701262]; 17beta-hydroxy-17-methylestra-4,9,11-trien-3-one [PMID 17152098]; 2,3,7,8-tetrachlorodibenzodioxine [PMID 9525283, 16985168, 21215274, 21410761, 37788135]; 9-cis-retinoic acid [PMID 15982314]; Arsenic [PMID 32525701, 35363433]; Bisphenol B [PMID 34186270]; Copper; N(alpha)-methyl-L-tryptophan [PMID 31054353]; U0126 [PMID 23566955, 32076005]; VX nerve agent; Zinc deficiency; aflatoxin B1 [PMID 27153756]; all-trans-4-oxoretinoic acid [PMID 15982314]; all-trans-retinoic acid [PMID 9716179, 10697544, 10748128, 15982314, 16985168]; antimonite [PMID 32076005]; aristolochic acid A [PMID 33212167]; arsenite(3-) [PMID 18633435, 32076005, 32406909]; benzo[a]pyrene [PMID 24464499, 27901495]; benzo[a]pyrene diol epoxide I [PMID 19150397]; beta-naphthoflavone [PMID 16985168]; bis(2-chloroethyl) sulfide [PMID 9665388, 11428642]; bisphenol A [PMID 28701262]; cadmium atom; calcipotriol [PMID 7508215]; calcitriol [PMID 7508215, 21592394].
KRT10 is affected by chloropicrin [PMID 26352163]; cisplatin [PMID 27392435]; copper(II) sulfate [PMID 19549813]; cortisol [PMID 32076005]; cyclosporin A [PMID 21163907, 23308384, 25047351, 25562108]; diallyl trisulfide [PMID 19550292]; dipotassium bis[mu-tartrato(4-)]diantimonate(2-) trihydrate [PMID 28713220]; doxorubicin [PMID 29385562]; enzyme inhibitor [PMID 23301498]; fulvestrant [PMID 28701262]; isotretinoin [PMID 15982314]; ivermectin [PMID 32959892]; lead(0); menadione [PMID 20044591]; methyl methanesulfonate [PMID 23649840]; microcystin RR [PMID 19111056]; nickel atom [PMID 14575637]; perfluorooctanoic acid [PMID 26879310]; silicon dioxide [PMID 25895662]; sodium arsenate [PMID 12727804, 35363433]; sodium arsenite [PMID 12727804, 18572023, 19524636, 23566955, 28713220]; sunitinib [PMID 31533062]; testosterone [PMID 21592394]; titanium dioxide [PMID 30910687]; trichostatin A [PMID 14575637].
KRT10 is affected by triphenyltin analog [PMID 31634547]; tyrphostin AG 1478 [PMID 18633435]; valproic acid [PMID 25979313].
KRT10 is in a complex with G3BP1.